Pathway: glycine biosynthesis
Organism: Thermotoga petrophila (strain ATCC BAA-488 / DSM 13995 / JCM 10881 / RKU-1)

Class: Amino-acid biosynthesis

Sub-pathway: glycine from L-serine
Step 1 of 1: Serine hydroxymethyltransferase, gene glyA (Tpet_0209), UniProt A5IJ65, EC 2.1.2.1
  (6R)-5,10-methylene-5,6,7,8-tetrahydrofolate + glycine + H2O = (6S)-5,6,7,8-tetrahydrofolate + L-serine [RHEA:15481]
  Cofactors: pyridoxal 5'-phosphate
  Location: Cytoplasm
  Evidence for the pathway: by sequence model
